A KEGG ortholog group

## Functional classification
  KEGG Orthology (KO) > Not Included in Pathway or Brite > Unclassified: signaling and cellular processes > Transport

Name of this ortholog: protein CSF1
KEGG ortholog K24965
Symbol: CSF1

## Genes in model organisms
  Saccharomyces cerevisiae (budding yeast): CSF1

## Cross-references
  TC: 8.A.6.1

## References
  Tokai M et al. Cloning and characterization of the CSF1 gene of Saccharomyces cerevisiae, which is required for nutrient uptake at low temperature. J Bacteriol 182:2865-8 (2000) PMID:10781556
